Curated chemical-gene interactions, Comparative Toxicogenomics Database
Organism: Mus musculus

Effects on cell and tissue processes:
- [2-chloroethyl ethyl sulfide affects metabolic process] which results in increased abundance of the compound, in Plasma (PMID 34534560)

Compound: Phosphoserine (MeSH D010768)
